FBXO18: innate immunity interactions
Curated in InnateDB. Organism: Homo sapiens.

CUL1 interacts with FBXO18 (physical association). anti tag coimmunoprecipitation, kidney cell line, PMID 11956208; affinity chromatography technology, PMID 11956208; affinity chromatography technology, PMID 21145461; affinity chromatography technology, PMID 23319600
Complex of 3 interactors (physical association). pull down, kidney cell line, PMID 11956208
SKP1 interacts with FBXO18 (physical association). two hybrid, PMID 11956208; anti tag coimmunoprecipitation, kidney cell line, PMID 11956208; affinity chromatography technology, PMID 11956208; affinity chromatography technology, PMID 23319600